AndB, Terpene cyclase (MITE MITE0000354; uniprot A0A097ZPD8, genpept BAP81856.1)

Organism: Aspergillus stellatus
Cluster: anditomin (MIBiG BGC0002612)

Reaction 1: cyclization. Cyclization of the meroterpenoid intermediate in the anditomin biosynthetic pathway.
  CC(=CC[C@@]1(C)C(=O)C(C)=C(O)C2=C1COC2=O)CCC=C(C)CC[C@@H]1OC1(C)C => CC1=C2O[C@@]3(C)CCC4C(C)(C)[C@@H](O)CC[C@]4(C)C3C[C@]2(C)C2=C(C(=O)OC2)C1=O (Converts epoxyfarnesyl-DHDMP to preandiloid A.)
  reaction SMARTS: [#6]12-[#6](-[#8]-[#6]-[#6]=1-[#6@](/[#6]-[#6]=[#6](-[#6]-[#6]-[#6]=[#6](-[#6]-[#6]-[#6@@]1/[#8]-[#6]-1(-[#6])-[#6])-[#6])-[#6])(\[#6])-[#6](=[#8])-[#6](-[#6])=[#6]-2-[#8])=[#8]>>[#8]=[#6]1-[#6]2-[#6](=[#8])-[#6](-[#6])=[#6]3-[#8]-[#6@@]4(-[#6](-[#6]-[#6@]-3(/[#6])-[#6]=2-[#6]-[#8]-1)-[#6@]1(/[#6])-[#6](-[#6@@](-[#6@](-[#6]-[#6]-1)/[#8])(\[#6])/[#6])-[#6]-[#6]-4)\[#6]
  evidence: Heterologous expression; doi:10.1021/ja508127q

References: doi:10.1021/ja508127q